Curated chemical-gene interactions, Comparative Toxicogenomics Database
Organism: organism not stated

Interactions in context:
- POR protein results in increased chemical synthesis of the compound (PMID 27558805)

Compound: menadione semiquinone (MeSH C051790)
